WWC2 (WW and C2 domain containing 2)
Signalling relations curated in SPIKE. Organism: Homo sapiens.

- Interacts with: RUVBL1 (IP) [PMID 17353931]; YWHAZ [PMID 15161933]